Complex sugar signal transduction networks for  differential and coordinated regulation of gene expression
Sugar Coordinately and Differentially Regulates  Growth- and  Stress-Related Gene Expression via a Complex Signal Transduction  Network and Multiple Control Mechanisms. Shin-Lon Ho, et al. Plant Physiol. 2001 Feb;125(2):877-890. PMC64889, F8

Complex sugar signal transduction networks for differential and coordinated regulation of gene expression. a, Signal transduction in sugar-provided cells. Suc may be sensed by the receptor directly, or it may be converted to Glc and Fru and sensed by hexokinase-dependent or hexokinase-independent pathway. The sugar signal transduction pathway may overlap or be independent of the sugar metabolic pathway. b, Signal transduction in Suc-starved cells. The signals of sugar starvation and environmental stresses may be perceived by the same receptor or by different receptors but the signal pathways converge downstream. R, Receptor; INV, invertase. The solid arrows indicate pathways proposed based upon currently available information. +, −; Positive and negative regulation, respectively.
